# Lycopene biosynthesis, geranylgeranyl-PP => lycopene
KEGG module M00097
Class: Pathway modules > Biosynthesis of terpenoids and polyketides > Plant terpenoid biosynthesis

## Reaction steps
Step 1: Geranylgeranyl diphosphate => Prephytoene diphosphate. 2 Geranylgeranyl diphosphate <=> Diphosphate + Prephytoene diphosphate (R02065, EC 2.5.1.148, 2.5.1.32); catalysed by 15-cis-phytoene synthase (crtB, K02291), 15-cis-phytoene synthase / lycopene beta-cyclase (AL2, K17841). Genes: Arabidopsis PSY.
Step 2: Prephytoene diphosphate => 15-cis-Phytoene. Prephytoene diphosphate <=> Diphosphate + 15-cis-Phytoene (R04218, EC 2.5.1.32); catalysed by 15-cis-phytoene synthase (crtB, K02291), 15-cis-phytoene synthase / lycopene beta-cyclase (AL2, K17841). Genes: Arabidopsis PSY.
Step 3: 15-cis-Phytoene => 15,9'-dicis-Phytofluene. 15-cis-Phytoene + Plastoquinone <=> 15,9'-dicis-Phytofluene + Plastoquinol (R09653, EC 1.3.5.5); catalysed by 15-cis-phytoene desaturase (PDS, crtP, K02293). Genes: Arabidopsis PDS3.
Step 4: 15,9'-dicis-Phytofluene => 9,15,9'-tricis-zeta-Carotene. 15,9'-dicis-Phytofluene + Plastoquinone <=> 9,15,9'-tricis-zeta-Carotene + Plastoquinol (R09654, EC 1.3.5.5); catalysed by 15-cis-phytoene desaturase (PDS, crtP, K02293). Genes: Arabidopsis PDS3.
Step 5: 9,15,9'-tricis-zeta-Carotene => 9,9'-dicis-zeta-Carotene. 9,15,9'-tricis-zeta-Carotene <=> 9,9'-dicis-zeta-Carotene (R09655, EC 5.2.1.12); catalysed by zeta-carotene isomerase (Z-ISO, K15744). Genes: Arabidopsis Z-ISO.
Step 6: 9,9'-dicis-zeta-Carotene => 7,9,9'-tricis-Neurosporene. 9,9'-dicis-zeta-Carotene + Quinone <=> 7,9,9'-tricis-Neurosporene + Hydroquinone (R09656, EC 1.3.5.6); catalysed by zeta-carotene desaturase (ZDS, crtQ, K00514). Genes: Arabidopsis ZDS.
Step 7: 7,9,9'-tricis-Neurosporene => 7,9,7',9'-tetracis-Lycopene. 7,9,9'-tricis-Neurosporene + Quinone <=> 7,9,7',9'-tetracis-Lycopene + Hydroquinone (R09658, EC 1.3.5.6); catalysed by zeta-carotene desaturase (ZDS, crtQ, K00514). Genes: Arabidopsis ZDS.
Step 8: 7,9,7',9'-tetracis-Lycopene => Lycopene. 7,9,7',9'-tetracis-Lycopene <=> Lycopene (R07512, EC 5.2.1.13); catalysed by prolycopene isomerase (crtISO, crtH, K09835). Genes: Arabidopsis CRTISO.
Step 9: From the product of step 2: 15-cis-Phytoene => all-trans-Phytofluene. 15-cis-Phytoene + Acceptor <=> all-trans-Phytofluene + Reduced acceptor (R09692, EC 1.3.99.28, 1.3.99.29, 1.3.99.30); catalysed by phytoene desaturase (crtI, K10027), phytoene desaturase (3,4-didehydrolycopene-forming) (AL1, K15745).
Step 10: all-trans-Phytofluene => all-trans-zeta-Carotene. all-trans-Phytofluene + Acceptor <=> all-trans-zeta-Carotene + Reduced acceptor (R04787, EC 1.3.5.5, 1.3.99.28, 1.3.99.29); catalysed by 15-cis-phytoene desaturase (PDS, crtP, K02293), phytoene desaturase (crtI, K10027), phytoene desaturase (3,4-didehydrolycopene-forming) (AL1, K15745). Genes: Arabidopsis PDS3.
Step 11: all-trans-zeta-Carotene => all-trans-Neurosporene. all-trans-zeta-Carotene + Reduced acceptor + Oxygen <=> all-trans-Neurosporene + 2 H2O + Acceptor (R04798, EC 1.3.5.6, 1.3.99.26, 1.3.99.28); catalysed by zeta-carotene desaturase (ZDS, crtQ, K00514), phytoene desaturase (crtI, K10027), phytoene desaturase (3,4-didehydrolycopene-forming) (AL1, K15745). Genes: Arabidopsis ZDS.
Step 12: all-trans-Neurosporene => Lycopene. all-trans-Neurosporene + Reduced acceptor + Oxygen <=> Lycopene + Acceptor + 2 H2O (R04800, EC 1.3.5.6, 1.3.99.26, 1.3.99.30); catalysed by zeta-carotene desaturase (ZDS, crtQ, K00514), phytoene desaturase (crtI, K10027), phytoene desaturase (3,4-didehydrolycopene-forming) (AL1, K15745). Genes: Arabidopsis ZDS.

## Required orthologs, block by block
Step 1: 15-cis-phytoene synthase (crtB, K02291) or 15-cis-phytoene synthase / lycopene beta-cyclase (AL2, K17841)
Step 2: [15-cis-phytoene desaturase (PDS, crtP, K02293), then zeta-carotene isomerase (Z-ISO, K15744), then zeta-carotene desaturase (ZDS, crtQ, K00514), then prolycopene isomerase (crtISO, crtH, K09835)] or phytoene desaturase (crtI, K10027) or phytoene desaturase (3,4-didehydrolycopene-forming) (AL1, K15745)

## Logical definition
(K02291,K17841) ((K02293 K15744 K00514 K09835),K10027,K15745)

## Pathways
  Carotenoid biosynthesis (map00906)
  Metabolic pathways (map01100)
  Biosynthesis of secondary metabolites (map01110)
